fenvalerate (part 3 of 4)
Rattus norvegicus, Comparative Toxicogenomics Database, MeSH C017690

- [cypermethrin co-treated with decamethrin co-treated with fenvalerate co-treated with cyhalothrin co-treated with Allethrins] results in decreased expression of MAN1B1 protein (PMID 34896426)
- [cypermethrin co-treated with decamethrin co-treated with fenvalerate co-treated with cyhalothrin co-treated with Allethrins] results in decreased expression of MAN2C1 protein (PMID 34896426)
- [cypermethrin co-treated with decamethrin co-treated with fenvalerate co-treated with cyhalothrin co-treated with Allethrins] results in decreased expression of MAP3K1 protein (PMID 34896426)
- [cypermethrin co-treated with decamethrin co-treated with fenvalerate co-treated with cyhalothrin co-treated with Allethrins] results in decreased expression of MARK1 protein (PMID 34896426)
- [cypermethrin co-treated with decamethrin co-treated with fenvalerate co-treated with cyhalothrin co-treated with Allethrins] results in decreased expression of MAST1 protein (PMID 34896426)
- [cypermethrin co-treated with decamethrin co-treated with fenvalerate co-treated with cyhalothrin co-treated with Allethrins] results in decreased expression of MCM9 protein (PMID 34896426)
- [cypermethrin co-treated with decamethrin co-treated with fenvalerate co-treated with cyhalothrin co-treated with Allethrins] results in decreased expression of MCMDC2 protein (PMID 34896426)
- [cypermethrin co-treated with decamethrin co-treated with fenvalerate co-treated with cyhalothrin co-treated with Allethrins] affects the expression of MDGA2 protein (PMID 34896426)
- [cypermethrin co-treated with decamethrin co-treated with fenvalerate co-treated with cyhalothrin co-treated with Allethrins] results in decreased expression of MED23 protein (PMID 34896426)
- [cypermethrin co-treated with decamethrin co-treated with fenvalerate co-treated with cyhalothrin co-treated with Allethrins] results in decreased expression of MLEC protein (PMID 34896426)
- [cypermethrin co-treated with decamethrin co-treated with fenvalerate co-treated with cyhalothrin co-treated with Allethrins] results in decreased expression of MMEL1 protein (PMID 34896426)
- [cypermethrin co-treated with decamethrin co-treated with fenvalerate co-treated with cyhalothrin co-treated with Allethrins] results in decreased expression of MRC2 protein (PMID 34896426)
- SB 203580 inhibits the reaction [fenvalerate results in decreased phosphorylation of MTOR protein] (PMID 31734597)
- [cypermethrin co-treated with decamethrin co-treated with fenvalerate co-treated with cyhalothrin co-treated with Allethrins] results in decreased expression of MYLIP protein (PMID 34896426)
- [cypermethrin co-treated with decamethrin co-treated with fenvalerate co-treated with cyhalothrin co-treated with Allethrins] results in decreased expression of MYO1A protein (PMID 34896426)
- [cypermethrin co-treated with decamethrin co-treated with fenvalerate co-treated with cyhalothrin co-treated with Allethrins] results in increased expression of NBR1 protein (PMID 34896426)
- [Allethrins co-treated with cyhalothrin co-treated with cypermethrin co-treated with decamethrin co-treated with fenvalerate] results in decreased expression of NCOA7 mRNA (PMID 33051911)
- [cypermethrin co-treated with decamethrin co-treated with fenvalerate co-treated with cyhalothrin co-treated with Allethrins] results in decreased expression of NCOA7 mRNA (PMID 33396045, 34896426)
- [fenvalerate co-treated with Allethrins co-treated with cypermethrin co-treated with decamethrin co-treated with cyhalothrin] results in decreased expression of NCOA7 mRNA (PMID 36053783)
- [cypermethrin co-treated with decamethrin co-treated with fenvalerate co-treated with cyhalothrin co-treated with Allethrins] affects the expression of NFE2L2 mRNA (PMID 34896426)
- [cypermethrin co-treated with decamethrin co-treated with fenvalerate co-treated with cyhalothrin co-treated with Allethrins] results in decreased expression of NFE2L2 mRNA (PMID 33396045)
- [cypermethrin co-treated with decamethrin co-treated with fenvalerate co-treated with cyhalothrin co-treated with Allethrins] results in decreased expression of NLK protein (PMID 34896426)
- [cypermethrin co-treated with decamethrin co-treated with fenvalerate co-treated with cyhalothrin co-treated with Allethrins] results in decreased expression of NOC4L protein (PMID 34896426)
- [cypermethrin co-treated with decamethrin co-treated with fenvalerate co-treated with cyhalothrin co-treated with Allethrins] results in decreased expression of NPL protein (PMID 34896426)
- [cypermethrin co-treated with decamethrin co-treated with fenvalerate co-treated with cyhalothrin co-treated with Allethrins] results in decreased expression of NPR2 protein (PMID 34896426)
- [cypermethrin co-treated with decamethrin co-treated with fenvalerate co-treated with cyhalothrin co-treated with Allethrins] affects the expression of NQO1 mRNA (PMID 34896426)
- [cypermethrin co-treated with decamethrin co-treated with fenvalerate co-treated with cyhalothrin co-treated with Allethrins] results in decreased expression of NQO1 mRNA (PMID 33396045)
- [fenvalerate co-treated with Allethrins co-treated with cypermethrin co-treated with decamethrin co-treated with cyhalothrin] results in decreased expression of NQO1 mRNA (PMID 36053783)
- [Allethrins co-treated with cyhalothrin co-treated with cypermethrin co-treated with decamethrin co-treated with fenvalerate] results in decreased expression of NR0B1 mRNA (PMID 33051911)
- [cypermethrin co-treated with decamethrin co-treated with fenvalerate co-treated with cyhalothrin co-treated with Allethrins] results in decreased expression of NR0B1 mRNA (PMID 34896426)
- [cypermethrin co-treated with decamethrin co-treated with fenvalerate co-treated with cyhalothrin co-treated with Allethrins] results in increased expression of NR0B1 mRNA (PMID 33396045)
- fenvalerate binds to and results in increased activity of NR1I2 protein (PMID 31538121)
- fenvalerate binds to and results in decreased activity of NR1I3 protein (PMID 31538121)
- fenvalerate inhibits the reaction [artemisinin binds to and results in increased activity of NR1I3 protein] (PMID 31538121)
- [cypermethrin co-treated with decamethrin co-treated with fenvalerate co-treated with cyhalothrin co-treated with Allethrins] results in decreased expression of NR3C2 protein (PMID 34896426)
- [cypermethrin co-treated with decamethrin co-treated with fenvalerate co-treated with cyhalothrin co-treated with Allethrins] affects the expression of NR5A1 mRNA (PMID 33396045)
- [cypermethrin co-treated with decamethrin co-treated with fenvalerate co-treated with cyhalothrin co-treated with Allethrins] results in decreased expression of NRXN2 protein (PMID 34896426)
- [cypermethrin co-treated with decamethrin co-treated with fenvalerate co-treated with cyhalothrin co-treated with Allethrins] results in increased expression of OAS3 protein (PMID 34896426)
- [cypermethrin co-treated with decamethrin co-treated with fenvalerate co-treated with cyhalothrin co-treated with Allethrins] results in decreased expression of ODF2 protein (PMID 34896426)
- [cypermethrin co-treated with decamethrin co-treated with fenvalerate co-treated with cyhalothrin co-treated with Allethrins] results in decreased expression of OR6A2 protein (PMID 34896426)
- [cypermethrin co-treated with decamethrin co-treated with fenvalerate co-treated with cyhalothrin co-treated with Allethrins] results in decreased expression of ORC4 protein (PMID 34896426)
- [Allethrins co-treated with cyhalothrin co-treated with cypermethrin co-treated with decamethrin co-treated with fenvalerate] results in decreased expression of OVOL1 mRNA (PMID 33051911)
- [cypermethrin co-treated with decamethrin co-treated with fenvalerate co-treated with cyhalothrin co-treated with Allethrins] affects the expression of OVOL1 mRNA (PMID 34896426)
- [cypermethrin co-treated with decamethrin co-treated with fenvalerate co-treated with cyhalothrin co-treated with Allethrins] results in decreased expression of OVOL1 mRNA (PMID 33396045)
- [cypermethrin co-treated with decamethrin co-treated with fenvalerate co-treated with cyhalothrin co-treated with Allethrins] affects the expression of PACS1 protein (PMID 34896426)
- [cypermethrin co-treated with decamethrin co-treated with fenvalerate co-treated with cyhalothrin co-treated with Allethrins] results in decreased expression of PAF1 protein (PMID 34896426)
- [cypermethrin co-treated with decamethrin co-treated with fenvalerate co-treated with cyhalothrin co-treated with Allethrins] results in decreased expression of PALM protein (PMID 34896426)
- [Allethrins co-treated with cyhalothrin co-treated with cypermethrin co-treated with decamethrin co-treated with fenvalerate] affects the expression of PCNA mRNA (PMID 33051911)
- [cypermethrin co-treated with decamethrin co-treated with fenvalerate co-treated with cyhalothrin co-treated with Allethrins] results in decreased expression of PCNA mRNA (PMID 33396045)
- [cypermethrin co-treated with decamethrin co-treated with fenvalerate co-treated with cyhalothrin co-treated with Allethrins] results in increased expression of PCNA mRNA (PMID 34896426)
- [fenvalerate co-treated with Allethrins co-treated with cypermethrin co-treated with decamethrin co-treated with cyhalothrin] results in decreased expression of PCNA mRNA (PMID 36053783)
- [Allethrins co-treated with cyhalothrin co-treated with cypermethrin co-treated with decamethrin co-treated with fenvalerate] results in decreased expression of PDE4B mRNA (PMID 33051911)
- [cypermethrin co-treated with decamethrin co-treated with fenvalerate co-treated with cyhalothrin co-treated with Allethrins] results in decreased expression of PDE4B mRNA (PMID 33396045)
- [cypermethrin co-treated with decamethrin co-treated with fenvalerate co-treated with cyhalothrin co-treated with Allethrins] results in decreased expression of PDS5A protein (PMID 34896426)
- [cypermethrin co-treated with decamethrin co-treated with fenvalerate co-treated with cyhalothrin co-treated with Allethrins] results in decreased expression of PELP1 protein (PMID 34896426)
- [cypermethrin co-treated with decamethrin co-treated with fenvalerate co-treated with cyhalothrin co-treated with Allethrins] affects the expression of PEX6 protein (PMID 34896426)
- [cypermethrin co-treated with decamethrin co-treated with fenvalerate co-treated with cyhalothrin co-treated with Allethrins] results in decreased expression of PGAP1 protein (PMID 34896426)
- [cypermethrin co-treated with decamethrin co-treated with fenvalerate co-treated with cyhalothrin co-treated with Allethrins] results in decreased expression of PHACTR1 protein (PMID 34896426)
- [cypermethrin co-treated with decamethrin co-treated with fenvalerate co-treated with cyhalothrin co-treated with Allethrins] results in decreased expression of PIK3CA protein (PMID 34896426)
- [cypermethrin co-treated with decamethrin co-treated with fenvalerate co-treated with cyhalothrin co-treated with Allethrins] results in decreased expression of PIK3CB protein (PMID 34896426)
- [cypermethrin co-treated with decamethrin co-treated with fenvalerate co-treated with cyhalothrin co-treated with Allethrins] results in decreased expression of PIP5K1A protein (PMID 34896426)
- [cypermethrin co-treated with decamethrin co-treated with fenvalerate co-treated with cyhalothrin co-treated with Allethrins] results in decreased expression of PLCB2 protein (PMID 34896426)
- [cypermethrin co-treated with decamethrin co-treated with fenvalerate co-treated with cyhalothrin co-treated with Allethrins] results in decreased expression of PLD1 protein (PMID 34896426)
- [cypermethrin co-treated with decamethrin co-treated with fenvalerate co-treated with cyhalothrin co-treated with Allethrins] results in decreased expression of PLK3 protein (PMID 34896426)
- [cypermethrin co-treated with decamethrin co-treated with fenvalerate co-treated with cyhalothrin co-treated with Allethrins] results in decreased expression of PLOD3 protein (PMID 34896426)
- [cypermethrin co-treated with decamethrin co-treated with fenvalerate co-treated with cyhalothrin co-treated with Allethrins] results in decreased expression of PNLIP protein (PMID 34896426)
- [cypermethrin co-treated with decamethrin co-treated with fenvalerate co-treated with cyhalothrin co-treated with Allethrins] results in decreased expression of PPFIA4 protein (PMID 34896426)
- [cypermethrin co-treated with decamethrin co-treated with fenvalerate co-treated with cyhalothrin co-treated with Allethrins] affects the expression of PPIG protein (PMID 34896426)
- [cypermethrin co-treated with decamethrin co-treated with fenvalerate co-treated with cyhalothrin co-treated with Allethrins] affects the expression of PRKAR1B protein (PMID 34896426)
- [cypermethrin co-treated with decamethrin co-treated with fenvalerate co-treated with cyhalothrin co-treated with Allethrins] affects the expression of PRL protein (PMID 34896426)
- [Allethrins co-treated with cyhalothrin co-treated with cypermethrin co-treated with decamethrin co-treated with fenvalerate] results in decreased expression of PRM1 mRNA (PMID 33051911)
- [cypermethrin co-treated with decamethrin co-treated with fenvalerate co-treated with cyhalothrin co-treated with Allethrins] affects the expression of PRM1 mRNA (PMID 33396045)
- [cypermethrin co-treated with decamethrin co-treated with fenvalerate co-treated with cyhalothrin co-treated with Allethrins] results in decreased expression of PRM1 mRNA (PMID 34896426)
- [cypermethrin co-treated with decamethrin co-treated with fenvalerate co-treated with cyhalothrin co-treated with Allethrins] affects the expression of PRM2 mRNA (PMID 34896426)
- [cypermethrin co-treated with decamethrin co-treated with fenvalerate co-treated with cyhalothrin co-treated with Allethrins] results in decreased expression of PRM2 mRNA (PMID 33396045)
- [cypermethrin co-treated with decamethrin co-treated with fenvalerate co-treated with cyhalothrin co-treated with Allethrins] results in decreased expression of PSMD2 protein (PMID 34896426)
- [cypermethrin co-treated with decamethrin co-treated with fenvalerate co-treated with cyhalothrin co-treated with Allethrins] results in decreased expression of PTDSS2 protein (PMID 34896426)
- [cypermethrin co-treated with decamethrin co-treated with fenvalerate co-treated with cyhalothrin co-treated with Allethrins] results in increased expression of PTGS1 protein (PMID 34896426)
- [cypermethrin co-treated with decamethrin co-treated with fenvalerate co-treated with cyhalothrin co-treated with Allethrins] results in decreased expression of PTPRS protein (PMID 34896426)
- [Allethrins co-treated with cyhalothrin co-treated with cypermethrin co-treated with decamethrin co-treated with fenvalerate] results in decreased expression of PYGO2 mRNA (PMID 33051911)
- [cypermethrin co-treated with decamethrin co-treated with fenvalerate co-treated with cyhalothrin co-treated with Allethrins] results in decreased expression of PYGO2 mRNA (PMID 33396045)
- [cypermethrin co-treated with decamethrin co-treated with fenvalerate co-treated with cyhalothrin co-treated with Allethrins] results in decreased expression of RAPGEF2 protein (PMID 34896426)
- [cypermethrin co-treated with decamethrin co-treated with fenvalerate co-treated with cyhalothrin co-treated with Allethrins] results in increased expression of RBCK1 protein (PMID 34896426)
- [cypermethrin co-treated with decamethrin co-treated with fenvalerate co-treated with cyhalothrin co-treated with Allethrins] results in decreased expression of RECQL protein (PMID 34896426)
- [cypermethrin co-treated with decamethrin co-treated with fenvalerate co-treated with cyhalothrin co-treated with Allethrins] results in decreased expression of REXO5 protein (PMID 34896426)
- [Allethrins co-treated with cyhalothrin co-treated with cypermethrin co-treated with decamethrin co-treated with fenvalerate] results in decreased expression of RHOX5 mRNA (PMID 33051911)
- [cypermethrin co-treated with decamethrin co-treated with fenvalerate co-treated with cyhalothrin co-treated with Allethrins] affects the expression of RHOX5 mRNA (PMID 34896426)
- [cypermethrin co-treated with decamethrin co-treated with fenvalerate co-treated with cyhalothrin co-treated with Allethrins] results in increased expression of RHOX5 mRNA (PMID 33396045)
- [cypermethrin co-treated with decamethrin co-treated with fenvalerate co-treated with cyhalothrin co-treated with Allethrins] results in decreased expression of RIMBP2 protein (PMID 34896426)
- [cypermethrin co-treated with decamethrin co-treated with fenvalerate co-treated with cyhalothrin co-treated with Allethrins] results in decreased expression of RIPOR2 protein (PMID 34896426)
- [cypermethrin co-treated with decamethrin co-treated with fenvalerate co-treated with cyhalothrin co-treated with Allethrins] results in decreased expression of RNF157 protein (PMID 34896426)
- [cypermethrin co-treated with decamethrin co-treated with fenvalerate co-treated with cyhalothrin co-treated with Allethrins] results in decreased expression of RNF2 protein (PMID 34896426)
- [cypermethrin co-treated with decamethrin co-treated with fenvalerate co-treated with cyhalothrin co-treated with Allethrins] results in decreased expression of RNF8 protein (PMID 34896426)
- [cypermethrin co-treated with decamethrin co-treated with fenvalerate co-treated with cyhalothrin co-treated with Allethrins] results in decreased expression of RTEL1 protein (PMID 34896426)
- [cypermethrin co-treated with decamethrin co-treated with fenvalerate co-treated with cyhalothrin co-treated with Allethrins] results in decreased expression of SART1 protein (PMID 34896426)
- [Allethrins co-treated with cyhalothrin co-treated with cypermethrin co-treated with decamethrin co-treated with fenvalerate] results in decreased expression of SCARB1 mRNA (PMID 33051911)
- [cypermethrin co-treated with decamethrin co-treated with fenvalerate co-treated with cyhalothrin co-treated with Allethrins] affects the expression of SCARB1 mRNA (PMID 34896426)
- [cypermethrin co-treated with decamethrin co-treated with fenvalerate co-treated with cyhalothrin co-treated with Allethrins] results in increased expression of SCARB1 mRNA (PMID 33396045)
- [fenvalerate co-treated with Allethrins co-treated with cypermethrin co-treated with decamethrin co-treated with cyhalothrin] results in increased expression of SCARB1 mRNA (PMID 36053783)
- [cypermethrin co-treated with decamethrin co-treated with fenvalerate co-treated with cyhalothrin co-treated with Allethrins] results in decreased expression of SCG2 protein (PMID 34896426)
- fenvalerate affects the reaction [SCN10A protein results in increased transport of Sodium] (PMID 16051293)
- fenvalerate affects the reaction [[SCN2A protein binds to SCN1B protein] which results in increased transport of Sodium] (PMID 18538810)
- fenvalerate affects the reaction [[SCN3A protein binds to SCN3B protein] which results in increased transport of Sodium] (PMID 18538810)
- [cypermethrin co-treated with decamethrin co-treated with fenvalerate co-treated with cyhalothrin co-treated with Allethrins] results in decreased expression of SCN4B protein (PMID 34896426)
- [cypermethrin co-treated with decamethrin co-treated with fenvalerate co-treated with cyhalothrin co-treated with Allethrins] results in decreased expression of SCNN1A protein (PMID 34896426)
- [cypermethrin co-treated with decamethrin co-treated with fenvalerate co-treated with cyhalothrin co-treated with Allethrins] results in decreased expression of SEC16B protein (PMID 34896426)
- [cypermethrin co-treated with decamethrin co-treated with fenvalerate co-treated with cyhalothrin co-treated with Allethrins] results in decreased expression of SEMA6C protein (PMID 34896426)
- [cypermethrin co-treated with decamethrin co-treated with fenvalerate co-treated with cyhalothrin co-treated with Allethrins] results in decreased expression of SIDT2 protein (PMID 34896426)
- [Allethrins co-treated with cyhalothrin co-treated with cypermethrin co-treated with decamethrin co-treated with fenvalerate] results in decreased expression of SIRT1 mRNA (PMID 33051911)
- [cypermethrin co-treated with decamethrin co-treated with fenvalerate co-treated with cyhalothrin co-treated with Allethrins] affects the expression of SIRT1 mRNA (PMID 34896426)
- [cypermethrin co-treated with decamethrin co-treated with fenvalerate co-treated with cyhalothrin co-treated with Allethrins] results in increased expression of SIRT1 mRNA (PMID 33396045)
- [fenvalerate co-treated with Allethrins co-treated with cypermethrin co-treated with decamethrin co-treated with cyhalothrin] results in decreased expression of SIRT1 mRNA (PMID 36053783)
- [cypermethrin co-treated with decamethrin co-treated with fenvalerate co-treated with cyhalothrin co-treated with Allethrins] affects the expression of SLC12A1 protein (PMID 34896426)
- [cypermethrin co-treated with decamethrin co-treated with fenvalerate co-treated with cyhalothrin co-treated with Allethrins] results in decreased expression of SLC26A3 protein (PMID 34896426)
- [cypermethrin co-treated with decamethrin co-treated with fenvalerate co-treated with cyhalothrin co-treated with Allethrins] results in decreased expression of SLC38A5 protein (PMID 34896426)
- [cypermethrin co-treated with decamethrin co-treated with fenvalerate co-treated with cyhalothrin co-treated with Allethrins] results in decreased expression of SLC44A2 protein (PMID 34896426)
- [cypermethrin co-treated with decamethrin co-treated with fenvalerate co-treated with cyhalothrin co-treated with Allethrins] results in decreased expression of SLC4A4 protein (PMID 34896426)
- [cypermethrin co-treated with decamethrin co-treated with fenvalerate co-treated with cyhalothrin co-treated with Allethrins] results in decreased expression of SLC52A2 protein (PMID 34896426)
- [cypermethrin co-treated with decamethrin co-treated with fenvalerate co-treated with cyhalothrin co-treated with Allethrins] results in decreased expression of SLC9A4 protein (PMID 34896426)
- [cypermethrin co-treated with decamethrin co-treated with fenvalerate co-treated with cyhalothrin co-treated with Allethrins] results in decreased expression of SLFN13 protein (PMID 34896426)
- [cypermethrin co-treated with decamethrin co-treated with fenvalerate co-treated with cyhalothrin co-treated with Allethrins] results in decreased expression of SMARCAD1 protein (PMID 34896426)
- [cypermethrin co-treated with decamethrin co-treated with fenvalerate co-treated with cyhalothrin co-treated with Allethrins] results in decreased expression of SMC3 protein (PMID 34896426)
- [cypermethrin co-treated with decamethrin co-treated with fenvalerate co-treated with cyhalothrin co-treated with Allethrins] results in decreased expression of SNED1 protein (PMID 34896426)
- [cypermethrin co-treated with decamethrin co-treated with fenvalerate co-treated with cyhalothrin co-treated with Allethrins] results in decreased expression of SOBP protein (PMID 34896426)
- [cypermethrin co-treated with fenvalerate] results in increased activity of SOD1 protein (PMID 10355540)
- [Allethrins co-treated with cyhalothrin co-treated with cypermethrin co-treated with decamethrin co-treated with fenvalerate] results in increased expression of SOX9 mRNA (PMID 33051911)
- [cypermethrin co-treated with decamethrin co-treated with fenvalerate co-treated with cyhalothrin co-treated with Allethrins] affects the expression of SOX9 mRNA (PMID 33396045)
- [cypermethrin co-treated with decamethrin co-treated with fenvalerate co-treated with cyhalothrin co-treated with Allethrins] results in decreased expression of SOX9 mRNA (PMID 34896426)
- [fenvalerate co-treated with Allethrins co-treated with cypermethrin co-treated with decamethrin co-treated with cyhalothrin] results in decreased expression of SOX9 mRNA (PMID 36053783)
- [cypermethrin co-treated with decamethrin co-treated with fenvalerate co-treated with cyhalothrin co-treated with Allethrins] results in decreased expression of SPAG1 protein (PMID 34896426)
- 3-methyladenine inhibits the reaction [fenvalerate results in decreased expression of SQSTM1 protein] (PMID 31734597)
- SB 203580 inhibits the reaction [fenvalerate results in decreased expression of SQSTM1 protein] (PMID 31734597)
- [cypermethrin co-treated with decamethrin co-treated with fenvalerate co-treated with cyhalothrin co-treated with Allethrins] affects the expression of SREBF2 protein (PMID 34896426)
- [cypermethrin co-treated with decamethrin co-treated with fenvalerate co-treated with cyhalothrin co-treated with Allethrins] results in decreased expression of SSRP1 protein (PMID 34896426)
- [cypermethrin co-treated with decamethrin co-treated with fenvalerate co-treated with cyhalothrin co-treated with Allethrins] results in decreased expression of STAB2 protein (PMID 34896426)
- [Allethrins co-treated with cyhalothrin co-treated with cypermethrin co-treated with decamethrin co-treated with fenvalerate] affects the expression of STAR mRNA (PMID 33051911)
- [cypermethrin co-treated with decamethrin co-treated with fenvalerate co-treated with cyhalothrin co-treated with Allethrins] affects the expression of STAR mRNA (PMID 34896426)
- [cypermethrin co-treated with decamethrin co-treated with fenvalerate co-treated with cyhalothrin co-treated with Allethrins] results in increased expression of STAR mRNA (PMID 33396045)
- [fenvalerate co-treated with Allethrins co-treated with cypermethrin co-treated with decamethrin co-treated with cyhalothrin] results in increased expression of STAR mRNA (PMID 36053783)
- [cypermethrin co-treated with decamethrin co-treated with fenvalerate co-treated with cyhalothrin co-treated with Allethrins] results in decreased expression of STX12 protein (PMID 34896426)
- [cypermethrin co-treated with decamethrin co-treated with fenvalerate co-treated with cyhalothrin co-treated with Allethrins] results in decreased expression of SYNRG protein (PMID 34896426)
- [cypermethrin co-treated with decamethrin co-treated with fenvalerate co-treated with cyhalothrin co-treated with Allethrins] results in decreased expression of TAB2 protein (PMID 34896426)
- [cypermethrin co-treated with decamethrin co-treated with fenvalerate co-treated with cyhalothrin co-treated with Allethrins] results in decreased expression of TBC1D2 protein (PMID 34896426)
- [cypermethrin co-treated with decamethrin co-treated with fenvalerate co-treated with cyhalothrin co-treated with Allethrins] results in decreased expression of TBX5 protein (PMID 34896426)
- [Allethrins co-treated with cyhalothrin co-treated with cypermethrin co-treated with decamethrin co-treated with fenvalerate] results in decreased expression of TET1 mRNA (PMID 33051911)
- [cypermethrin co-treated with decamethrin co-treated with fenvalerate co-treated with cyhalothrin co-treated with Allethrins] affects the expression of TET1 mRNA (PMID 34896426)
- [cypermethrin co-treated with decamethrin co-treated with fenvalerate co-treated with cyhalothrin co-treated with Allethrins] results in increased expression of TET1 mRNA (PMID 33396045)
- [cypermethrin co-treated with decamethrin co-treated with fenvalerate co-treated with cyhalothrin co-treated with Allethrins] results in decreased expression of TEX14 protein (PMID 34896426)
- [Allethrins co-treated with cyhalothrin co-treated with cypermethrin co-treated with decamethrin co-treated with fenvalerate] results in decreased expression of TGFB1 mRNA (PMID 33051911)
- [cypermethrin co-treated with decamethrin co-treated with fenvalerate co-treated with cyhalothrin co-treated with Allethrins] affects the expression of TGFB1 mRNA (PMID 34896426)
- [cypermethrin co-treated with decamethrin co-treated with fenvalerate co-treated with cyhalothrin co-treated with Allethrins] results in decreased expression of TGFB1 protein (PMID 34896426)
- [cypermethrin co-treated with decamethrin co-treated with fenvalerate co-treated with cyhalothrin co-treated with Allethrins] results in increased expression of TGFB1 mRNA (PMID 33396045)
- [fenvalerate co-treated with Allethrins co-treated with cypermethrin co-treated with decamethrin co-treated with cyhalothrin] results in decreased expression of TGFB2 mRNA (PMID 36053783)
